Type: protein
Organism: Homo sapiens

Targets:
[this protein] up-regulates the activity of MIS12 complex (complex) by binding. PMID 22869522
[this protein] up-regulates the activity of Ndc80 complex (complex) by relocalization. PMID 22869522

Regulator: SUGT1
Identifier: Q9Y2Z0
Protein name: Protein SGT1 homolog